The BGC, biosynthetic pathway and structures of chrodrimanins, verruculides and talaromyides
Genome mining and biosynthetic pathways of marine-derived fungal bioactive natural products. Caihua Han, et al. Front Microbiol. 2024;15(NA). PMC11669671, F12

(A) The BGC, biosynthetic pathway and structures of chrodrimanins, verruculides and talaromyides. (B) The BGC and biosynthetic pathway of talaromyolide G (143) and C (144)

Possible Homo sapiens genes, matched automatically to the figure's text: CALM1, CALM2, CALM3, KRIT1, CAMKMT, CAVIN2, CYP2B6, KLK15, NDUFAB1, CPAT1, MX1, XG, DECR1
